# Globoside Para-Forssman (d18:1(4E))

SwissLipids class SLM:000758239.
Synonyms: beta-D-GalNAc-(1->3)-beta-D-GalNAc-(1->3)-alpha-D-Gal-(1->4)-beta-D-Gal-(1->4)-beta-D-Glc-(1<->1')-N-acylsphingosine
Parent class: Globoside Para-Forssman
Formula: C53H92N3O28R
SMILES: [C@H]([C@@H](/C=C/CCCCCCCCCCCCC)O)(NC(=O)*)CO[C@@H]1O[C@@H]([C@@H](O[C@@H]2O[C@@H]([C@H](O[C@@H]3[C@@H]([C@@H](O[C@H]4[C@@H]([C@H]([C@@H](O)[C@H](O4)CO)O[C@H]5[C@@H]([C@H]([C@@H](O)[C@H](O5)CO)O)NC(C)=O)NC(C)=O)[C@H]([C@@H](CO)O3)O)O)[C@@H]([C@H]2O)O)CO)[C@@H]([C@H]1O)O)CO
ChEBI: CHEBI:140784
Lipid structures in the class: 85